TTN (Homo sapiens): relations recorded in PhosphoSitePlus

TTN has its phosphorylation controlled by CAMK2D [PMID 19764811, 20149875, 22673903, 23213108, 23220127, 23764881 and 3 more]; PRKACA [PMID 18187866, 19023132, 23213108, 23764881, 25637629, 29760016]; PRKCA [PMID 19764811, 20149875, 22673903, 23213108, 23220127, 23764881 and 3 more]; PRKG1 [PMID 19023132, 20149875, 23213108, 23220127, 23764881, 25637629 and 1 more].
TTN has its state changed by CAMK2D [PMID 1309948, 2457808, 2844759, 5961668, 6218823, 8107964 and 59 more].